# IL17RD (interleukin 17 receptor D)

Organism: Homo sapiens
Source: OmniPath curated transcription factor targets

Targets, with the resources that list them (1):
- PAX6 (paired box 6): PAZAR; PMID 11574690
